Text mining of the figure suggests these Homo sapiens genes: C5, C5AR1, ATP8A2, IL13, IL18, NLRP3

Caption: Complement C5a-mediated immunometabolism. Intrarenal activation of complement C5a receptor 1 (C5aR1) leads to a change in genes associated with cellular metabolism such as glycolysis, FAO, and TCA cycle (circled in red). These changes lead to changes in mitochondrial metabolism and mitochondrial lipid composition such as cardiolipin remodeling. Changes to cardiolipin composition of the mitochondrial membrane can lead to the activation of the NLRP3 inflammasome, thus activating the inflammatory response via IL-1β and IL-18. In addition, activation of C5aR1 on Tregs inhibits its anti-inflammatory function and lowers FoxP3 expression. On the other hand, activation of C5aR1 on macrophages may induce its polarization to the inflammatory M1 form, inducing inflammation. Both these exacerbate inflammatory responses in the kidney, leading to renal inflammation and fibrosis. FAO, fatty acid β-oxidation; TCA, tricarboxylic acid; Tregs, regulatory T cells. Color images are available online.
Paper: The Complement Pathway: New Insights into Immunometabolic Signaling in Diabetic Kidney Disease. Sih Min Tan, et al. Antioxid Redox Signal.  October 2022;37(10-12):781-801. PMC9587781, F4
Pathway figure: Complement Pathway: New Insights into Immunometabolic Signaling in Diabetic Kidney Disease
